L-cysteinylglycine dipeptidase
KEGG reaction R00899

[Equation]
Cys-Gly + H2O <=> L-Cysteine + Glycine

[Compounds]
H2O (C00001, H2O)
Glycine (C00037, C2H5NO2)
L-Cysteine (C00097, C3H7NO2S)
Cys-Gly (C01419, C5H10N2O3S)

[Substrate-product pairs]
Glycine / Cys-Gly (RC00096)
L-Cysteine / Cys-Gly (RC00141)

[Pathways]
Glutathione metabolism (map00480)
Metabolic pathways (map01100)

[Enzymes]
leucyl aminopeptidase (EC 3.4.11.1)
3.4.13.7 Glu-Glu dipeptidase (EC 3.4.11.2)
PepB aminopeptidase (EC 3.4.11.23)
(EC 3.4.13.-)

[Orthologs]
leucyl aminopeptidase (CARP, pepA, K01255): Arabidopsis LAP1, AT4G30910, LAP2; E. coli pepA
aminopeptidase N (pepN, K01256): Arabidopsis AT1G63770; E. coli pepN
dipeptidase D (pepD, K01270): E. coli pepD
PepB aminopeptidase (pepB, K07751): E. coli pepB
aminopeptidase N (ANPEP, CD13, K11140): human ANPEP
cytosol aminopeptidase (LAP3, K11142): human LAP3
Cys-Gly metallodipeptidase DUG1 (DUG1, K15428): budding yeast DUG1

[Comment]
Cys-Gly dipeptidase

[Cross-references]
RHEA: 28786
